YOL103W-B (SGD:S000007350)
Organism: Saccharomyces cerevisiae S288C
Type: Gene Ontology causal activity model

Annotated activities:
- YOL103W-B has DNA-directed DNA polymerase activity [PMID 9582191]
- YOL103W-B has RNA binding [PMID 9582191]
- YOL103W-B has RNA nuclease activity [PMID 9582191]
- YOL103W-B has RNA-directed DNA polymerase activity [PMID 9582191]
- YOL103W-B acts in retrotransposition [PMID 9582191]
- YOL103W-B has peptidase activity [PMID 9582191]
- YOL103W-B has zinc ion binding [PMID 30358795]
Other statements:
- YOL103W-B (located in nucleus) [PMID 9448009]
- YOL103W-B (located in retrotransposon nucleocapsid) [PMID 9582191]